Text mining of the figure suggests these Homo sapiens genes: EGFR, MIR30A, ATM, ATR, PTEN, CDC25A, MIR208A, MTOR, BAX, PRKDC

Caption: miRNAs participate in the regulation of key genes related to cellular response to IR. a IR-induced damaged DNA is sensed by ATM and ATR. Both of them can trigger activation of CHK and initiate the signaling pathway, leading to Checkpoint activation and DNA repair. Actived CHK degrades CDC25A, and consequently impairs CDK/Cyclin complex that is necessary for transform from G1 to S phase and G2 to M phase. What is more, ATM/P53/P21 is another vital pathway to inhibit cell cycle progress. P53 can be activated by ATM with phosphorylation and subsequently stimulates expression of P21, which is an inhibitor of CDK/Cyclin complex. After activation of checkpoint, if DNA repair goes smoothly, the cell cycle goes on. b ATM-activated P53 aggregating in cytoplasm cooperates with P21 and promotes mitochondria to produce reactive oxygen species via inhibition of anti-apoptotic gene BCL-2 and enhance pro-apoptotic gene BAX, ultimately leading to apoptosis. c IR is able to activate EGFR and EGFR initiates PI3K/AKT pathway and MAPK pathway to promote cell proliferation. PTEN is an important antagonist of AKT. Its inhibition is closely related to activation of PI3K/AKT pathway and cell proliferation. miRNAs have a great effect on cellular response to IR via negative regulation of genes associated with proliferation, apoptosis, DNA repair, and cell cycle. More information depicted in text
Paper: MicroRNA: a novel implication for damage and protection against ionizing radiation. Yonglin Chen, et al. Environ Sci Pollut Res Int. 2021 Feb 3 :1-13. PMC7854028, F1
Pathway figure: miRNAs participate in the regulation of key genes related to cellular response to IR
